# Opsonization
Type: phenotype
Organism: Homo sapiens
Identifier: SIGNOR-PH150

Targets:
1. Opsonization (phenotype) up-regulates Membrane attack complex (complex) (indirect). PMID 30552328